LPS lipid A biosynthesis in Shewanella putrefaciens (strain CN-32 / ATCC BAA-453)

Class: Bacterial outer membrane biogenesis

Member: Bifunctional protein GlmU, gene glmU (Sputcn32_3954), UniProt A4YCH6, EC 2.7.7.23, 2.3.1.157
  alpha-D-glucosamine 1-phosphate + acetyl-CoA = N-acetyl-alpha-D-glucosamine 1-phosphate + CoA + H(+) [RHEA:13725]
  N-acetyl-alpha-D-glucosamine 1-phosphate + UTP + H(+) = UDP-N-acetyl-alpha-D-glucosamine + diphosphate [RHEA:13509]
  Cofactors: Mg(2+)
  Location: Cytoplasm
  Function: Catalyzes the last two sequential reactions in the de novo biosynthetic pathway for UDP-N-acetylglucosamine (UDP-GlcNAc). The C-terminal domain catalyzes the transfer of acetyl group from acetyl coenzyme A to glucosamine-1-phosphate (GlcN-1-P) to produce N-acetylglucosamine-1-phosphate (GlcNAc-1-P), which is converted into UDP-GlcNAc by the transfer of uridine 5-monophosphate (from uridine 5-triphosphate), a reaction catalyzed by the N-terminal domain.
  Evidence for the pathway: by sequence model
Member: Lipid-A-disaccharide synthase, gene lpxB (Sputcn32_1361), UniProt A4Y556, EC 2.4.1.182
  a lipid X + a UDP-2-N,3-O-bis[(3R)-3-hydroxyacyl]-alpha-D-glucosamine = a lipid A disaccharide + UDP + H(+) [RHEA:67828]
  Function: Condensation of UDP-2,3-diacylglucosamine and 2,3-diacylglucosamine-1-phosphate to form lipid A disaccharide, a precursor of lipid A, a phosphorylated glycolipid that anchors the lipopolysaccharide to the outer membrane of the cell.
  Evidence for the pathway: by sequence model
